glucosinolate biosynthesis from hexahomomethionine

Source: MetaCyc pathway diagram

Identifier: PWYQT-4475

Processes:
1. 2 a reduced [NADPH-hemoprotein reductase] + L-hexahomomethionine + 2 O2 => 3 H2O + (E)-9-(methylsulfanyl)nonanal oxime + CO2 + 2 an oxidized [NADPH-hemoprotein reductase]
   catalysed by: CYP79F2; CYP79F1
2. a reduced [NADPH-hemoprotein reductase] + O2 + (E)-9-(methylsulfanyl)nonanal oxime => 1-(methylsulfanyl)-9-aci-nitrononane + an oxidized [NADPH-hemoprotein reductase] + H2O
3. glutathione + 1-(methylsulfanyl)-9-aci-nitrononane => (E)-1-(glutathion-S-yl)-N-hydroxy-ω-(methylsulfanyl)nonan-1-imine + H2O
4. H2O + (E)-1-(glutathion-S-yl)-N-hydroxy-ω-(methylsulfanyl)nonan-1-imine => (E)-1-(L-cysteinylglycin-S-yl)-N-hydroxy-ω-(methylsulfanyl)nonan-1-imine + glu
   catalysed by: AT4G30530
5. (E)-1-(L-cysteinylglycin-S-yl)-N-hydroxy-ω-(methylsulfanyl)nonan-1-imine + H2O => (E)-1-(L-cystein-S-yl)-N-hydroxy-ω-(methylsulfanyl)nonan-1-imine + gly
6. (E)-1-(L-cystein-S-yl)-N-hydroxy-ω-(methylsulfanyl)nonan-1-imine + H2O => pyruvate + (E)-N-hydroxy-9-(methylsulfanyl)nonimidothioate + ammonium
   catalysed by: AT2G20610
7. (E)-1-(L-cysteinylglycin-S-yl)-N-hydroxy-ω-(methylsulfanyl)nonan-1-imine + H2O => L-seryl-glycine + (E)-N-hydroxy-9-(methylsulfanyl)nonimidothioate
   catalysed by: AT2G20610
8. (E)-N-hydroxy-9-(methylsulfanyl)nonimidothioate + UDP-α-D-glucose => 8-(methylsulfanyl)octyl-desulfoglucosinolate + UDP + H+
   catalysed by: UGT74B1
9. PAPS + 8-(methylsulfanyl)octyl-desulfoglucosinolate => H+ + 3',5'-ADP + 8-(methylthio)octyl-glucosinolate
   catalysed by: AtST5b; AtST5c
10. H+ + NADPH + O2 + 8-(methylthio)octyl-glucosinolate => 8-(methylsulfinyl)octyl-glucosinolate + H2O + NADP+
   catalysed by: glucosinolate S-oxygenase 5; glucosinolate S-oxygenase 2; glucosinolate S-oxygenase 1; glucosinolate S-oxygenase 3; glucosinolate S-oxygenase 4
